Glycolysis/Gluconeogenesis in Homo sapiens
Subsystem of RECON1, a genome-scale metabolic model of Homo sapiens. It holds 31 reactions and 80 genes.

reaction | equation | compartment | EC | gene rule | PMID
Aldehyde dehydrogenase  acetylaldehyde  NAD   mitochondrial | Acetaldehyde + H2O + Nicotinamide adenine dinucleotide => Acetate + 2 H+ + Nicotinamide adenine dinucleotide - reduced | mitochondria | 1.2.1.3, 1.2.1.5 | ALDH2 or ALDH1B1 | -
Acetyl CoA synthetase | Acetate + ATP + Coenzyme A => Acetyl-CoA + AMP + Diphosphate | mitochondria | 6.2.1.1 | ACSS1 | -
Alcohol dehydrogenase (ethanol) | Ethanol + Nicotinamide adenine dinucleotide => Acetaldehyde + H+ + Nicotinamide adenine dinucleotide - reduced | cytosol | 1.1.1.71, 1.1.1.1 | ADH1C or ADH1A or (ADH1A and ADH1B) or ADH7 or ADH1B or ADH5 or ADH1C or (ADH1A and ADH1C) or ADHFE1 or PTGR3 or (ADH1B and ADH1C) or ADH4 or PTGR3 or ADH6 | -
Aldehyde dehydrogenase (acetaldehyde, NAD) | Acetaldehyde + H2O + Nicotinamide adenine dinucleotide => Acetate + 2 H+ + Nicotinamide adenine dinucleotide - reduced | cytosol | 1.2.1.3, 1.2.1.5 | ALDH1A1 or ALDH3B1 or ALDH1A2 or ALDH1A2 or ALDH9A1 or ALDH1A2 or ALDH3A2 or ALDH3B2 or ALDH7A1 or ALDH1A3 or ALDH3A1 | -
Acetyl-CoA synthetase | Acetate + ATP + Coenzyme A => Acetyl-CoA + AMP + Diphosphate | cytosol | 6.2.1.1 | ACSS2 or AACS or ACSS2 | -
Aldehyde dehydrogenase (acetaldehyde, NADP) | Acetaldehyde + H2O + Nicotinamide adenine dinucleotide phosphate => Acetate + 2 H+ + Nicotinamide adenine dinucleotide phosphate - reduced | cytosol | 1.2.1.4, 1.2.1.-, 1.2.1.5 | ALDH3A1 or ALDH1A2 or ALDH9A1 or ALDH1A2 or ALDH1A2 or ALDH3A2 or ALDH3B1 or ALDH3B2 | -
Alcohol dehydrogenase (ethanol, NADP) | Ethanol + Nicotinamide adenine dinucleotide phosphate => Acetaldehyde + H+ + Nicotinamide adenine dinucleotide phosphate - reduced | cytosol | 1.1.1.71, 1.1.1.21, 1.1.1.2, 1.1.1.1, 1.1.1.184 | AKR1A1 or AKR1A1 | -
Catalase A, peroxisomal (ethanol) | Ethanol + Hydrogen peroxide => Acetaldehyde + 2 H2O | peroxisome/glyoxysome | 1.11.1.6 | CAT | -
Enolase | D-Glycerate 2-phosphate <=> H2O + Phosphoenolpyruvate | cytosol | 4.2.1.11 | ENO3 or ENO3 or ENO2 or ENO1 or 26237_AT1 | -
Pyruvate kinase | ADP + H+ + Phosphoenolpyruvate => ATP + Pyruvate | cytosol | 2.7.1.40 | PKM or PKLR or PKLR or TMEM54 or PKM or PKM | -
L-lactate dehydrogenase | L-Lactate + Nicotinamide adenine dinucleotide <=> H+ + Nicotinamide adenine dinucleotide - reduced + Pyruvate | cytosol | 1.1.1.27 | LDHAL6B or LDHAL6A or UEVLD or LDHC or LDHC or (LDHB and LDHA) or LDHB or LDHA | -
Ethanol monooxygenase | Ethanol + H+ + Nicotinamide adenine dinucleotide phosphate - reduced + O2 => Acetaldehyde + 2 H2O + Nicotinamide adenine dinucleotide phosphate | cytosol | - | CYP2E1 | -
Glycerol-3-phosphate dehydrogenase (FAD), mitochondrial | Flavin adenine dinucleotide oxidized [mitochondria] + Glycerol 3-phosphate [cytosol] => Dihydroxyacetone phosphate [cytosol] + Flavin adenine dinucleotide reduced [mitochondria] | several | 1.1.99.5 | GPD2 | -
Fructose-bisphosphate aldolase | D-Fructose 1,6-bisphosphate <=> Dihydroxyacetone phosphate + Glyceraldehyde 3-phosphate | cytosol | 4.1.2.13 | ALDOB or ALDOA or ALDOA or ALDOC or ALDOA | -
Triose-phosphate isomerase | Dihydroxyacetone phosphate <=> Glyceraldehyde 3-phosphate | cytosol | 5.3.1.1 | TPI1 or TPI1P2 | -
Glyceraldehyde-3-phosphate dehydrogenase | Glyceraldehyde 3-phosphate + Nicotinamide adenine dinucleotide + Phosphate <=> 3-Phospho-D-glyceroyl phosphate + H+ + Nicotinamide adenine dinucleotide - reduced | cytosol | 1.2.1.12, 1.2.1.59 | GAPDH or GAPDHS | -
Acylphosphatase | 3-Phospho-D-glyceroyl phosphate + H2O => 3-Phospho-D-glycerate + H+ + Phosphate | cytosol | 3.6.1.7 | ACYP1 or ACYP2 or RWDD2A or ACYP1 | -
Phosphoglycerate kinase | 3-Phospho-D-glycerate + ATP <=> 3-Phospho-D-glyceroyl phosphate + ADP | cytosol | 2.7.2.3 | PGK1 or PGK2 or MIA3 | -
Diphosphoglyceromutase | 3-Phospho-D-glyceroyl phosphate <=> 2 3 Disphospho D glycerate + H+ | cytosol | 5.4.2.4 | PGAM2 or BPGM or BPGM or PGAM2 or PGAM1 | -
Diphosphoglycerate phosphatase | 2 3 Disphospho D glycerate + H2O => 3-Phospho-D-glycerate + Phosphate | cytosol | - | BPGM or BPGM or PGAM2 or PGAM2 or PGAM1 | -
Phosphoglycerate mutase | D-Glycerate 2-phosphate <=> 3-Phospho-D-glycerate | cytosol | 5.4.2.1, 5.4.2.11, 5.4.2.12 | PGAM2 or BPGM or BPGM or PGAM1 or PGAM2 | -
Hexokinase (D-glucose:ATP) | ATP + D-Glucose => ADP + D-Glucose 6-phosphate + H+ | cytosol | 2.7.1.1, 2.7.1.2 | HK1 or HKDC1 or HK1 or HK2 or HK1 or HK3 or GCK or HK1 or GCK or HK1 or GCK | -
Glucose-6-phosphate isomerase | D-Glucose 6-phosphate <=> D-Fructose 6-phosphate | cytosol | 5.3.1.9 | GPI | -
Phosphofructokinase | ATP + D-Fructose 6-phosphate => ADP + D-Fructose 1,6-bisphosphate + H+ | cytosol | 2.7.1.11 | PFKL or (PFKL and PFKM) or PFKL or PFKM or (PFKP and PFKL) or PFKP or (PFKL and PFKM) or (PFKP and PFKM) or (PFKL and PFKP) | -
Fructose-bisphosphatase | D-Fructose 1,6-bisphosphate + H2O => D-Fructose 6-phosphate + Phosphate | cytosol | 3.1.3.11 | FBP1 or FBP2 | -
Phosphoglucomutase | D-Glucose 1-phosphate <=> D-Glucose 6-phosphate | cytosol | 5.4.2.2, 5.4.2.8, 5.4.2.5 | PGM1 or PGM2 | -
Pyruvate dehydrogenase | Coenzyme A + Nicotinamide adenine dinucleotide + Pyruvate => Acetyl-CoA + CO2 + Nicotinamide adenine dinucleotide - reduced | mitochondria | 1.8.1.4, 1.2.1.51, 1.2.4.1, 2.3.1.12 | (DLAT and (DLD and PDHX) and (PDHA2 and PDHB)) or ((PDHA1 and PDHB) and DLAT and (DLD and PDHX)) | -
Phosphoenolpyruvate carboxykinase (GTP) | GTP + Oxaloacetate => CO2 + GDP + Phosphoenolpyruvate | cytosol | 4.1.1.32 | PCK1 | -
Phosphoenolpyruvate carboxykinase (GTP) | GTP + Oxaloacetate => CO2 + GDP + Phosphoenolpyruvate | mitochondria | 4.1.1.32 | PCK2 | -
Carbamoyl phosphate phosphotransferase, endoplasmic reticulum | Carbamoyl phosphate + D-Glucose + H+ => CO2 + D-Glucose 6-phosphate + Ammonium | endoplasmic reticulum | - | G6PC2 or G6PC1 or G6PC3 | -
Glucose-6-phosphate phosphatase, edoplasmic reticular | D-Glucose 6-phosphate + H2O => D-Glucose + Phosphate | endoplasmic reticulum | 3.1.3.9, 3.1.3.58 | G6PC1 or G6PC2 or G6PC3 | -